Possible Homo sapiens genes, matched automatically to the figure's text: HDAC6, NLRP3, IGF2BP1, SIRT1, TINCR, MTOR, BAX, SIRT3, OPA1, STAT2, STAT3, STAT1, JAK2, IGF1R, IGF1

Caption: The regulation of acetylation in DOX-induced programmed death of cardiomyocytes.DOX increases p53 expression and induces Bax upregulation, subsequently triggers cytochrome c release, promotes caspase-9 and caspase-3 in sequence, and p53 also inhibits IGF/Akt signaling to increase caspase-3 levels. SIRT1-mediated deacetylation of p53 and p66shc reverses the above process via inhibiting Bax expression and SIRT1 inhibits p38MAPK activity, which alleviate DOX-induced apoptosis. Sirt3 deacetylates Ku70 and OPA1, leading to reducing Bax expression and mitochondria proapoptotic translocation. In addition, DOX inhibits STAT3 and ERK1/2, activates STAT1 and p38, acylated ghrelin prevents apoptosis through activation of STAT3 and inhibition of STAT1, which depends on GHSR1a receptors and requires JAK2 activation, and acylated ghrelin inhibits NFAT-4 nuclear translocation and downregulates FasL to reduce the expression of caspase-8 and caspase-3. Acylated ghrelin also suppresses excessive autophagy through inhibiting AMPK and stimulating p38-MAPK and mTOR. SIRT1 inhibits the mTOR pathway and activates Beclin1, LC3-II, p62 to promote autophagy, and SIRT3 induces the production of autophagosome and promotes autophagy. HDAC6 inhibitors recovers DOX-induced autophagy flux blockage through increasing α-tubulin acetylation. DOX upregulates TINCR via enhancing histone acetylation (H3K27ac) at promoter region and TINCR enhances NLRP3 activation and promotes the expression of caspase-1, IL-1β, IL-18 and GMDSD-N via bending with IGF2BP1, knockdown of TINCR attenuates the DOX-induced pyroptosis [].
Paper: Role of acetylation in doxorubicin-induced cardiotoxicity. Daisong Li, et al. Redox Biol. 2021 Oct;46:102089. PMC8350499, F1
Pathway figure: Acetylation in doxorubicin-induced cardiotoxicity
